MNXR179242: Phosphatidate phosphatase (S. typhimurium)

Reaction: 1,2 diacylglycerol (S. typhimurium) (MNXM174299) + 50 phosphate (MNXM9) = Phosphatidate (S. typhimurium) (MNXM600097) + 50 H2O (WATER)
Not balanced or not checked.

The same reaction in each source database:
- ModelSEED rxn30510 (Phosphatidate phosphatase (S. typhimurium); PAPA2_ST): H2O + 0.02 Phosphatidate (S. typhimurium) = Phosphate + 0.02 1,2 diacylglycerol (S. typhimurium)
